Effects of Botulinum toxin
Source: NCI Pathway Interaction Database, through Pathway Commons. Organism: Homo sapiens.
Pathway Commons derived these pairs by rule from the database's reactions. Any PMIDs belong to those reactions, and may not test the pair.

Binary relations derived from the pathway's reactions:
- Ca ++ affects SYT1.
- acetylcholine chloride affects CHRNA1, SYT1.
- RAB3GAP2 changes the state of SNAP25, STX1A, VAMP2 [PMID 15218059, 15489225, 15935055].
- Each of RIMS1, STXBP1 changes the state of SNAP25, STX1A [PMID 15218059, 15489225, 15935055]; VAMP2 [PMID 11017172, 12519779, 12750892, 15218059, 15489225, 15935055 and 4 more].
- Each of SNAP25, STX1A, VAMP2 changes the state of CHRNA1.
- UNC13B changes the state of SNAP25, STX1A [PMID 15218059, 15489225, 15935055]; VAMP2 [PMID 12519779, 15218059, 15489225, 15935055, 16990140, 17478680 and 1 more].
- Each of SNAP25, STX1A, VAMP2 controls transport of the chemical acetylcholine chloride.
- Found in complexes with one another: SNAP25, STX1A, VAMP2 [PMID 7553862, 9817754, 14769786, 15911881].
- Found in complexes with one another: STX1A, STXBP1.
- Found in complexes with one another: RAB3GAP2, RIMS1, UNC13B.

Genes (9): CHRNA1, RAB3GAP2, RIMS1, SNAP25, STX1A, STXBP1, SYT1, UNC13B, VAMP2
Small molecules (2): Ca ++; acetylcholine chloride